3-Dehydro-L-gulonate (cpd00473) in ModelSEED biochemistry

formula C6H9O7, charge -1, mass 193.0; SMILES O=C([O-])[C@@H](O)C(=O)[C@H](O)[C@@H](O)CO; InChIKey WTAHRPBPWHCMHW-LWKDLAHASA-M

Synonyms: (2S,4R,5S)-2,4,5,6-tetrahydroxy-3-oxohexanoate; 3-dehydro-L-gulonate anion; 3-keto-L-gulonate; L-xylo-hex-3-ulosonate

KEGG C00618; MetaCyc 3-KETO-L-GULONATE; ChEBI 57655; BiGG 3dhguln

Formed in:
- NAD + Gulonate <=> NADH + H+ + 3-Dehydro-L-gulonate (rxn01913, EC 1.1.1.45)
Consumed in:
- H+ + 3-Dehydro-L-gulonate => CO2 + L-Lyxulose (rxn01393, EC 4.1.1.34)
- NAD + 3-Dehydro-L-gulonate <=> NADH + H+ + 2,3-Dioxo-L-gulonate (rxn01911, EC 1.1.1.130)
- NADP + 3-Dehydro-L-gulonate <=> NADPH + H+ + 2,3-Dioxo-L-gulonate (rxn01912, EC 1.1.1.130)
- ATP + 3-Dehydro-L-gulonate <=> ADP + H+ + 3-keto-L-gulonate-6-phosphate (rxn04930, EC 2.7.1.53)
- 3-Dehydro-L-gulonate + NAD-P-OR-NOP <=> H+ + 2,3-Dioxo-L-gulonate + NADH-P-OR-NOP (rxn17750, EC 1.1.1.130)